NUDT9P1 (nudix (nucleoside diphosphate linked moiety X)-type motif 9 pseudogene 1)
Signalling relations curated in SPIKE. Organism: Homo sapiens.

Interacts with: SAA4 (Y2H) [PMID 16189514, 17145710]